Exoc7 (exocyst complex component 7)
Rattus norvegicus, PhosphoSitePlus regulatory sites

Protein type: Cytoskeletal
UniProt: O54922

Modified sites with a known effect (1):
- S250 phosphorylation: SSSGVPYsPAIPNKR | function: molecular association, regulation | process: exocytosis, induced; cell motility, induced; cytoskeletal reorganization | protein binding: EXOC4 (induced); EXOC8 (induced) | PMID 22595671
